Organism: Caenorhabditis elegans

Receptors in cell-cell communication lists:
- ptc-1 (Protein patched homolog 1): listed by Armingol 2022; Hedgehog signaling; secreted; DHH to PTCH1; literature supported

Ligand: wrt-5
Protein name: Warthog protein 5